glucoside 3-dehydrogenase (cytochrome c) catalytic subunit
KEGG ortholog K26059
Symbol: gtd1
EC: 1.1.2.11

Functional classification
  KEGG Orthology (KO) > Not Included in Pathway or Brite > Unclassified: metabolism > Enzymes with EC numbers
  Enzymes > 1. Oxidoreductases > 1.1  Acting on the CH-OH group of donors > 1.1.2  With a cytochrome as acceptor > 1.1.2.11  glucoside 3-dehydrogenase (cytochrome c)

Cross-references
  COG: COG2303

References
  Zhang JF et al. Gene cloning and expression of a glucoside 3-dehydrogenase from Sphingobacterium faecium ZJF-D6, and used it to produce N-p-nitrophenyl-3-ketovalidamine. World J Microbiol Biotechnol 33:21 (2017) doi:10.1007/s11274-016-2187-0
  Miyazaki R et al. Elucidation of the intra- and inter-molecular electron transfer pathways of glucoside 3-dehydrogenase. Bioelectrochemistry 122:115-122 (2018) doi:10.1016/j.bioelechem.2018.03.001
